Reaction: all-trans-retinol = 9-cis-retinol
Mass and charge balanced.
Compounds:
- all-trans-retinol (MNXM1363773; chebi:17336), C20H30O, charge 0, SMILES CC1=C(/C=C/C(C)=C/C=C/C(C)=C/CO)C(C)(C)CCC1
- 9-cis-retinol (MNXM1363775; chebi:78272), C20H30O, charge 0, SMILES CC1=C(/C=C/C(C)=C\C=C\C(C)=C\CO)C(C)(C)CCC1

The same reaction in each source database:
- BiGG: 9-cis-retinol = All-trans-Retinol
- Rhea: all-trans-retinol = 9-cis-retinol
- VMH: retinol => 9-cis-retinol

Names: Retinol isomerase (9-cis)

Source identifiers: BiGG RETI2, Rhea 55348, VMH RETI2
MetaNetX MNXR104003
